MicroRNAs biogenesis and function
MicroRNAs in Coronary Heart Disease: Ready to Enter the Clinical Arena?. Elena Cavarretta, et al. Biomed Res Int. 2016;2016:2150763. PMC5110879, F1

MicroRNAs biogenesis and function. In the nucleus, DNA is transcribed into pri-miRNA and then cleaved by Drosha to produce pre-miRNA in the canonical microRNA biogenesis pathway. Noncanonical biogenesis pathways exist. Pre-miRNA is then moved in the cytoplasm by Exportin-5 where another RNase III, Dicer cleaves it into a microRNA duplex, to finally obtain a single stranded microRNA. The microRNA can exercise his action internally or in a cell-to-cell interaction, through convergent or divergent microRNA pathways. Circulating microRNAs are usually associated with lipoprotein, protein, exosome, and microvesicles. See text for further details. Ago-2: Argonaute protein 2; miRNA: microRNA; mRNA: messenger RNA.

Candidate Homo sapiens genes, from OCR of the figure and alias matching: DROSHA, DGCR8, AGO2
